Role of Ras pathway proteins in exo-some biogenesis, cargo selection and release
Ras and exosome signaling. Rachel E. Sexton, et al. Semin Cancer Biol. ;54:131-137. PMC6857536, F2

Role of Ras pathway proteins in exo-some biogenesis, cargo selection and release. Summary diagram showing different components of the Ras pathway and their roles in exosome biology. Exosomes are small vesicular structures that have a lipid bilayer. The bilayer is embedded with several macro and micromolecules including MHC class II, tetraspanins, immunoglobulins, receptors. These bilayered vesicles carry several types of cargoes such as mRNA, DNA, microRNAs etc. Ras, MAPK, CDC42, GTPases and their effectors such as p21 activated kinases have also been detected in exosomes. EGFR and EGFR-p are recognized for their role in exosome biogenesis and are also detected in intact exosomes. Ras and its downstream pathway proteins such as Rho, Rac and CDC42 GTPases, and their effectors are also known to promote exosome biogenesis, mediate cargo selection and induce exo-some release. Small GTPases have also been documented in stabilizing the phospholipases present in the exosome bilayer (shaded triangle). ERKs have been reported to play a role in facilitating exosome uptake.

Automatic matches of the figure's words to Homo sapiens gene names (unchecked): EGF, EGFR, SP1, PAK2, GRB2, RAC1, RHO, CDC42, TF
